Caption: Targeting indispensable enzymes of NAD biosynthesis is expected to cause global metabolic catastrophe. In the simplified diagram of genomics-based reconstruction of NAD biogenesis and homeostasis (upper panel; for details, see in the supplemental material), the key intermediary metabolites are shown by abbreviations in circles as follows: Asp, aspartate; Na, nicotinic acid; Nm, nicotinamide; NmR, nicotinamide riboside; NaMN, nicotinic acid mononucleotide; NMN, nicotinamide mononucleotide; NaAD, nicotinic acid adenine dinucleotide. Enzymes are indicated as products of the respective genes above corresponding biochemical transformations (arrows). Essential enzymatic steps are outlined in red, and two enzymes selected as targets in this study, nicotinate mononucleotide adenylyltransferase (NadD) and NAD synthetase (NadE), are marked by an asterisk (*). Our study results suggest that the NadR-dependent pathway of NmR salvage is nonfunctional in M. tuberculosis (shown by grey and indicated by question marks), which has no typical PnuC-like NmR transporter. The NadR homolog, which is present in M. tuberculosis but not in M. smegmatis, appears to lack both of the enzymatic activities, corresponding to NmR kinase and NMN adenylyltransferase, reported for the bifunctional NadR enzyme from some gammaproteobacteria. As NAD constantly undergoes nonredox degradation (only some of NAD-degrading enzymes are shown), blocking its de novo synthesis, salvage, and recycling pathways via inactivation of a downstream enzyme(s), NadD or NadE, would impair the homeostasis of all four functional forms of NAD-related cofactors (middle panel). A resulting cofactor shortfall would suppress metabolic flux in hundreds of redox reactions comprising all essential pathways of central carbon and energy metabolism (lower panel).
Paper: Metabolic and Bactericidal Effects of Targeted Suppression of NadD and NadE Enzymes in Mycobacteria. Irina A. Rodionova, et al. mBio. 2014 Jan-Feb;5(1):e00747-13. PMC3944813, F1
Pathway figure: Targeting indispensable enzymes of NAD biosynthesis is expected to cause global metabolic catastrophe
